Type: complex
Organism: Homo sapiens

Curated causal relations that act on it:
- PAMPs (stimulus) up-regulates the activity of [this complex] (indirect).
  Evidence (PMID 16037825): Among these sensors, members of the evolutionary conserved NLRs, together with AIM2 and pyrin, can assemble into a multimeric protein complex that is called the inflammasome (see poster).  An inflammasome assembles in response to a diverse range of pathogen-associated or danger-associated molecular patterns (PAMPs or DAMPs). The inflammasome platform leads to activation of caspase-1 through proximity-induced self-cleavage
- EIF2AK2 (Interferon-induced, double-stranded RNA-activated protein kinase) up-regulates the activity of [this complex] by binding.
  Evidence (PMID 22801494; Homo sapiens, HEK-293 cell): Here we identify a role for double-stranded RNA-dependent protein kinase (PKR, also known as EIF2AK2) in inflammasome activation. PKR physically interacts with several inflammasome components, including NOD-like receptor (NLR) family pyrin domain-containing 3 (NLRP3), NLRP1, NLR family CARD domain-containing protein 4 (NLRC4), absent in melanoma 2 (AIM2), and broadly regulates inflammasome activation.
- ATF4 (Cyclic AMP-dependent transcription factor ATF-4) increases the expression of [this complex] by transcriptional regulation.
  Evidence (PMID 26086088; Homo sapiens): Transcription Factor ATF4 Induces [this complex] Expression During Endoplasmic Reticulum Stress. Here we report that expression of NLRP1, a core inflammasome component, is specifically up-regulated during severe ER stress conditions in human cell lines. Both IRE1α and PERK, but not the ATF6 pathway, modulate NLRP1 gene expression. Furthermore, using mutagenesis, chromatin immunoprecipitation and CRISPR-Cas9-mediated genome editing technology, we demonstrate that ATF4 transcription factor directly binds to NLRP1 promoter during ER stress.
- CASP1 (Caspase-1) is a component of [this complex].
  Evidence (PMID 30288079): Canonical inflammasomes form activation platforms for caspase-1. Their assembly depends on some dedicated cytosolic PRRs from the nucleotide-binding domain leucin-rich repeat (NLR) family including NLR and pyrin domain containing receptor 1 (NLRP1), NLRP3, and NLR and caspase recruitment domain containing receptor 4 (NLRC4); the AIM2-like receptors (ALR) family including absent in melanoma 2 (AIM2); or the tripartite motif (TRIM) family including pyrin.
- NLRP1 (NACHT, LRR and PYD domains-containing protein 1) is a component of [this complex].
  Evidence (PMID 30288079): Canonical inflammasomes form activation platforms for caspase-1. Their assembly depends on some dedicated cytosolic PRRs from the nucleotide-binding domain leucin-rich repeat (NLR) family including NLR and pyrin domain containing receptor 1 (NLRP1), NLRP3, and NLR and caspase recruitment domain containing receptor 4 (NLRC4); the AIM2-like receptors (ALR) family including absent in melanoma 2 (AIM2); or the tripartite motif (TRIM) family including pyrin.
- PYCARD (Apoptosis-associated speck-like protein containing a CARD) is a component of [this complex].
  Evidence (PMID 30288079): Canonical inflammasomes form activation platforms for caspase-1. Their assembly depends on some dedicated cytosolic PRRs from the nucleotide-binding domain leucin-rich repeat (NLR) family including NLR and pyrin domain containing receptor 1 (NLRP1), NLRP3, and NLR and caspase recruitment domain containing receptor 4 (NLRC4); the AIM2-like receptors (ALR) family including absent in melanoma 2 (AIM2); or the tripartite motif (TRIM) family including pyrin.

Regulated entity: NLRP1 inflammasome
Identifier: SIGNOR-C224
Members: CASP1, NLRP1, PYCARD